Organism: Homo sapiens

Receptors in cell-cell communication lists:
CHRM1 (Muscarinic acetylcholine receptor M1): listed by MetaLinksDB; metabolite binding; score 563
CHRM2 (Muscarinic acetylcholine receptor M2): listed by MetaLinksDB; metabolite binding; score 681
CHRM3 (Muscarinic acetylcholine receptor M3): listed by MetaLinksDB; metabolite binding; score 768
CHRM4 (Muscarinic acetylcholine receptor M4): listed by MetaLinksDB; metabolite binding; score 709
CHRM5 (Muscarinic acetylcholine receptor M5): listed by MetaLinksDB; metabolite binding; score 746
HRH1 (Histamine H1 receptor): listed by MetaLinksDB; metabolite binding; score 366
SLC29A2 (Equilibrative nucleoside transporter 2): listed by MEBOCOST; metabolite transporter

Ligand: Hypoxanthine